# AK-toxin I
KEGG compound C16787

Properties
- Formula: C23H27NO6
- Exact mass: 413.1838
- Mol weight: 413.46

Cross-references
- CAS: 85146-09-4
- PubChem: 96023311
- ChEBI: 80727
- KNApSAcK: C00024781
- J-GLOBAL: J1.119.057J
